A KEGG ortholog group

[Pathways]
  Exopolysaccharide biosynthesis (map00543)

Name of this ortholog: succinoglycan biosynthesis protein ExoV
KEGG ortholog K16563
Symbol: exoV

[References]
  Skorupska A et al. Rhizobial exopolysaccharides: genetic control and symbiotic functions. Microb Cell Fact 5:7 (2006) doi:10.1186/1475-2859-5-7
  Glucksmann MA et al. Genes needed for the modification, polymerization, export, and processing of succinoglycan by Rhizobium meliloti: a model for succinoglycan biosynthesis. J Bacteriol 175:7045-55 (1993) PMID:8226646
